long-chain fatty acyl-CoA(4-)
Type: small molecule
Organism: Homo sapiens
Identifier: CHEBI:83139

Curated causal relations that act on it:
1. ACSL5 (Long-chain-fatty-acid--CoA ligase 5) up-regulates the quantity of long-chain fatty acyl-CoA(4-) (small molecule) by chemical modification.
  Evidence (PMID 24269233; Homo sapiens): ACSs catalyze the conversion of FAs to their active form acyl-CoAs. The human genome codes for 26 ACS isozymes, which are classified into six subfamilies based on their substrate specificities toward the chain length of FAs and on sequence similarity
2. long-chain fatty acid anion (small molecule) up-regulates the quantity of long-chain fatty acyl-CoA(4-) (small molecule) as its precursor.
  Evidence (PMID 24269233; Homo sapiens): ACSs catalyze the conversion of FAs to their active form acyl-CoAs. The human genome codes for 26 ACS isozymes, which are classified into six subfamilies based on their substrate specificities toward the chain length of FAs and on sequence similarity
3. FADS1 (Acyl-CoA (8-3)-desaturase) down-regulates the quantity of long-chain fatty acyl-CoA(4-) (small molecule) by chemical modification.
  Evidence (PMID 15189125; Homo sapiens): Fatty acid desaturases introduce a double bond in a specific position of long-chain fatty acids, and are conserved across kingdoms. Three desaturases, Delta9, Delta6, and Delta5, are present in humans. Delta-9 catalyzes synthesis of monounsaturated fatty acids. Oleic acid, a main product of Delta9 desaturase, is the major fatty acid in mammalian adipose triglycerides, and is also used for phospholipid and cholesteryl ester synthesis. Delta-6 and Delta5 desaturases are required for the synthesis of highly unsaturated fatty acids (HUFAs), which are mainly esterified into phospholipids and contribute to maintaining membrane fluidity.
4. FADS2 (Acyl-CoA 6-desaturase) down-regulates the quantity of long-chain fatty acyl-CoA(4-) (small molecule) by chemical modification.
  Evidence (PMID 15189125; Homo sapiens): Fatty acid desaturases introduce a double bond in a specific position of long-chain fatty acids, and are conserved across kingdoms. Three desaturases, Delta9, Delta6, and Delta5, are present in humans. Delta-9 catalyzes synthesis of monounsaturated fatty acids. Oleic acid, a main product of Delta9 desaturase, is the major fatty acid in mammalian adipose triglycerides, and is also used for phospholipid and cholesteryl ester synthesis. Delta-6 and Delta5 desaturases are required for the synthesis of highly unsaturated fatty acids (HUFAs), which are mainly esterified into phospholipids and contribute to maintaining membrane fluidity.
5. FADS3 (Fatty acid desaturase 3) down-regulates the quantity of long-chain fatty acyl-CoA(4-) (small molecule) by chemical modification.
  Evidence (PMID 15189125; Homo sapiens): Fatty acid desaturases introduce a double bond in a specific position of long-chain fatty acids, and are conserved across kingdoms. Three desaturases, Delta9, Delta6, and Delta5, are present in humans. Delta-9 catalyzes synthesis of monounsaturated fatty acids. Oleic acid, a main product of Delta9 desaturase, is the major fatty acid in mammalian adipose triglycerides, and is also used for phospholipid and cholesteryl ester synthesis. Delta-6 and Delta5 desaturases are required for the synthesis of highly unsaturated fatty acids (HUFAs), which are mainly esterified into phospholipids and contribute to maintaining membrane fluidity.
6. FADS6 (Fatty acid desaturase 6) down-regulates the quantity of long-chain fatty acyl-CoA(4-) (small molecule) by chemical modification.
  Evidence (PMID 15189125; Homo sapiens): Fatty acid desaturases introduce a double bond in a specific position of long-chain fatty acids, and are conserved across kingdoms. Three desaturases, Delta9, Delta6, and Delta5, are present in humans. Delta-9 catalyzes synthesis of monounsaturated fatty acids. Oleic acid, a main product of Delta9 desaturase, is the major fatty acid in mammalian adipose triglycerides, and is also used for phospholipid and cholesteryl ester synthesis. Delta-6 and Delta5 desaturases are required for the synthesis of highly unsaturated fatty acids (HUFAs), which are mainly esterified into phospholipids and contribute to maintaining membrane fluidity.